Activation, Long term AHR receptor driven direct and indirect gene expression changes leads to Changes/Inhibition, Cellular Homeostasis and Apoptosis
Key event relationship 874, AOP-Wiki
Upstream event: Activation, Long term AHR receptor driven direct and indirect gene expression changes
Downstream event: Changes/Inhibition, Cellular Homeostasis and Apoptosis

Part of:
- Sustained AhR Activation leading to Rodent Liver Tumours (AOP 41)

Description:
Sustained AHR activation inhibits apoptosis in altered hepatic foci (i.e., initiated hepatic cells), and this inhibition affords cells within altered hepatic foci a survival advantage and increases the likelihood that these cells will acquire additional mutations.

Weight of evidence:
The weight of evidence descriptor for this KER is strong.

Biological plausibility:
All the elements in this AOP are strongly associated with the biological steps and elements of carcinogenesis (Hanahan and Weinberg, 2011). First, there is extensive body of mechanistic evidence in support the biological plausibility of this MOA (see recent review by Budinsky et al., 2014). Further, the relationships between sustained AHR activation and changes in cellular growth homeostasis / apoptosis, has been used for many years in initiation-promotion studies to understand early events in tumor formation (Dragan et al. 1992; Dragan and Schrenk, 2000; Luebeck et al. 2000; Maronpot et al. 1993; Teeguarden et al. 1999).

Empirical evidence:
AHR activation appears to cause inhibition of apoptosis in altered hepatic foci (Luebeck et al., 2000; Paajarvi et al., 2005; Schrenk et al., 1994, 2004; Stinchcombe et al., 1995). For this KE, initiation-promotion studies provide indirect evidence of inhibition of intrafocal apoptosis due to sustained AHR activation and direct evidence of a threshold for the clonal expansion of altered hepatic foci (Dragan and Schrenk, 2000; Teeguarden et al., 1999). Also, changes in cellular growth homeostasis / apoptosis are measured by changes in AHF reflecting changes in the apoptosis/proliferation balance occurs earliest in dose and time, reflected by the measure of SAA shown in the Dose-Time concordance table on the main page of this AOP.

Uncertainties and inconsistencies:
There are few, if any, uncertainties or inconsistencies regarding this KER.

Quantitative understanding:
Using the measure of SAA that incorporates both dose and time allows understanding of the quantitative relationship between the sustained AHR activation and changes in cellular growth homeostasis / apoptosis. Figure 4 shows a plot of the increase in volume fraction of ATPase-negative AHF versus sustained AHR activation. The Hill model fit to these data had an ESA50 value of 17.6.
Figure 4: Rat liver tumor promotion by persistent AHR ligands. A) Simplified diagram showing changes in both cell proliferation and apoptosis appear to promote tumors. B) Plot of the increase in volume fraction of ATPase-deficient hepatic foci versus sustained AHR activation (SAA) index. Data from Teeguarden et al. (1999).

Taxonomic applicability:
Rodents are highly susceptible to the hepatotoxic, proliferative, and carcinogenic effects of sustained AHR activation induced by TCDD and other dioxin-like chemicals (Hailey et al., 2005; Goodman and Sauer, 1992; Kociba et al., 1978). The sustained AHR activation rodent liver tumor promotion AOP appears to be a pathway that very likely requires exceedance of a threshold for sustained AHR activation for liver cancers to occur in rodents.

References:
Budinsky, R.A., Schrenk, D., Simon, T., Van den Berg, M., Reichard, J.F., Silkworth, J.B., Aylward, L.L., Brix, A., Gasiewicz, T., Kaminski, N., Perdew, G., Starr, T.B., Walker, N.J., Rowlands, J.C., 2014. Mode of action and dose-response framework analysis for receptor-mediated toxicity: the aryl hydrocarbon receptor as a case study. Crit. Rev. Toxicol. 44, 83-119.
Dragan, Y.P., Schrenk, D., 2000. Animal studies addressing the carcinogenicity of TCDD (or related compounds) with an emphasis on tumour promotion. Food. Addit. Contam. 17, 289-302.
Dragan, Y.P., Xu, X.H., Goldsworthy, T.L., Campbell, H.A., Maronpot, R.R., Pitot, H.C., 1992. Characterization of the promotion of altered hepatic foci by 2,3,7,8- tetrachlorodibenzo-p-dioxin in the female rat. Carcinogenesis 13, 1389-1395.
Goodman, D.G., Sauer, R.M., 1992. Hepatotoxicity and carcinogenicity in female Sprague-Dawley rats treated with 2,3,7,8-tetrachlorodibenzo-p-dioxin (TCDD): a pathology working group reevaluation. Regul. Toxicol. Pharmacol. 15, 245-252.
Hailey, J.R., Walker, N.J., Sells, D.M., Brix, A.E., Jokinen, M.P., Nyska, A., 2005. Clas- sification of proliferative hepatocellular lesions in harlan sprague-dawley rats chronically exposed to dioxin-like compounds. Toxicol. Pathol. 33, 165-174.
Hanahan, D., Weinberg, R.A., 2011. Hallmarks of cancer: the next generation. Cell 144, 646-674.
Kociba, R.J., Keyes, D.G., Beyer, J.E., Carreon, R.M., Wade, C.E., Dittenber, D.A., Kalnins, R.P., Frauson, L.E., Park, C.N., Barnard, S.D., Hummel, R.A., Humiston, C.G., 1978. Results of a two-year chronic toxicity and oncogenicity study of 2,3,7,8-tetrachlorodibenzo-p-dioxin in rats. Toxicol. Appl. Pharmacol. 46, 279-303.
Luebeck, E.G., Buchmann, A., Stinchcombe, S., Moolgavkar, S.H., Schwarz, M., 2000. Effects of 2,3,7,8-tetrachlorodibenzo-p-dioxin on initiation and promotion of GST-P-positive foci in rat liver: a quantitative analysis of experimental data using a stochastic model. Toxicol. Appl. Pharmacol. 167, 63-73.
Maronpot, R.R., Foley, J.F., Takahashi, K., Goldsworthy, T., Clark, G., Tritscher, A., Portier, C., Lucier, G., 1993. Dose response for TCDD promotion of hep- atocarcinogenesis in rats initiated with DEN: histologic, biochemical, and cell proliferation endpoints 8. Environ. Heal. Perspect. 101, 634-642.
Paajarvi, G., Viluksela, M., Pohjanvirta, R., Stenius, U., Hogberg, J., 2005. TCDD ac- tivates Mdm2 and attenuates the p53 response to DNA damaging agents. Carcinogenesis 26, 201-208.
Schrenk, D., Buchmann, A., Dietz, K., Lipp, H.P., Brunner, H., Sirma, H., Munzel, P., Hagenmaier, H., Gebhardt, R., Bock, K.W., 1994. Promotion of preneoplastic foci in rat liver with 2,3,7,8-tetrachlorodibenzo-p-dioxin, 1,2,3,4,6,7,8- heptachlorodibenzo-p-dioxin and a defined mixture of 49 polychlorinated dibenzo-p-dioxins. Carcinogenesis 15, 509-515.
Schrenk, D., Schmitz, H.J., Bohnenberger, S., Wagner, B., Worner, W., 2004. Tumor promoters as inhibitors of apoptosis in rat hepatocytes. Toxicol. Lett. 149, 43e50.
Teeguarden, J.G., Dragan, Y.P., Singh, J., Vaughan, J., Xu, Y.H., Goldsworthy, T., Pitot, H.C., 1999. Quantitative analysis of dose- and time-dependent promotion of four phenotypes of altered hepatic foci by 2,3,7,8-tetrachlorodibenzo-p- dioxin in female Sprague-Dawley rats. Toxicol. Sci. 51, 211-223.
Stinchcombe, S., Buchmann, A., Bock, K.W., Schwarz, M., 1995. Inhibition of apoptosis during 2,3,7,8-tetrachlorodibenzo-p-dioxin-mediated tumour pro- motion in rat liver. Carcinogenesis 16, 1271-1275.
Teeguarden, J.G., Dragan, Y.P., Singh, J., Vaughan, J., Xu, Y.H., Goldsworthy, T., Pitot, H.C., 1999. Quantitative analysis of dose- and time-dependent promotion of four phenotypes of altered hepatic foci by 2,3,7,8-tetrachlorodibenzo-p- dioxin in female Sprague-Dawley rats. Toxicol. Sci. 51, 211-223.